Relations of Homo sapiens MAP4K5 in Comparative Toxicogenomics Database, through Pathway Commons
Gene-to-gene relations here were derived automatically, often by joining two papers through a shared chemical. They need not mean that one gene acts on the other.

MAP4K5 has its expression controlled by NOG [PMID 27188386]; TP53 [PMID 15016801].
MAP4K5 is affected by 17beta-estradiol [PMID 30077407, 31614463]; 2,2',4,4'-Tetrabromodiphenyl ether [PMID 32653021]; 2,3,7,8-tetrachlorodibenzodioxine [PMID 17555868]; 5-fluorouracil; Aflatoxin B2 alpha [PMID 30157460]; Arsenic [PMID 25304211]; FR900359 [PMID 37730182]; N(alpha)-methyl-L-tryptophan [PMID 31054353]; Resveratrol [PMID 23557933]; aflatoxin B1 [PMID 27153756]; all-trans-retinoic acid [PMID 21934132, 23724009]; aristolochic acid A [PMID 33212167]; benzo[a]pyrene diol epoxide I [PMID 20018196]; cadmium atom [PMID 23369406, 35301059]; caffeine [PMID 35688186]; crocidolite asbestos [PMID 17331233]; cyclosporin A [PMID 19770486, 20106945]; cypermethrin [PMID 36063984]; disodium selenite [PMID 18175754]; dorsomorphin [PMID 27188386]; doxorubicin [PMID 29803840]; geldanamycin [PMID 26705709]; hydroquinone O-beta-D-glucopyranoside [PMID 17103032]; ivermectin [PMID 32959892]; ketoconazole [PMID 36621641].
MAP4K5 is affected by paracetamol [PMID 26690555]; phenobarbital [PMID 19159669]; sunitinib [PMID 31533062]; thimerosal [PMID 27188386]; trichostatin A [PMID 24935251, 26272509, 27188386]; valproic acid [PMID 21427059, 23179753, 25979313, 27188386]; vorinostat [PMID 27188386].